Equation: 2'-hydroxy-2,3-dihydrodaidzein + NADP(+) = 2'-hydroxydaidzein + NADPH + 2 H(+)
Participants:
- 2'-hydroxy-2,3-dihydrodaidzein: CHEBI:16035; formula C15H12O5, charge 0; SMILES O=C1c2ccc(O)cc2OCC1c1ccc(O)cc1O
- NADP(+) [NADP(3−)]: CHEBI:58349; formula C21H25N7O17P3, charge -3; SMILES NC(=O)c1ccc[n+]([C@@H]2O[C@H](COP(=O)([O-])OP(=O)([O-])OC[C@H]3O[C@@H](n4cnc5c(N)ncnc54)[C@H](OP(=O)([O-])[O-])[C@@H]3O)[C@@H](O)[C@H]2O)c1
- 2'-hydroxydaidzein [2'-hydroxydaidzein(1−)]: CHEBI:77800; formula C15H9O5, charge -1; SMILES O=c1c(-c2ccc(O)cc2O)coc2cc([O-])ccc12
- NADPH [NADPH(4−)]: CHEBI:57783; formula C21H26N7O17P3, charge -4; SMILES NC(=O)C1=CN([C@@H]2O[C@H](COP(=O)([O-])OP(=O)([O-])OC[C@H]3O[C@@H](n4cnc5c(N)ncnc54)[C@H](OP(=O)([O-])[O-])[C@@H]3O)[C@@H](O)[C@H]2O)C=CC1
- 2 x H(+) [hydron]: CHEBI:15378; formula H, charge 1; SMILES [H+]
Reaction SMILES (left to right): O=C1C2=C(C=C(O)C=C2)OCC1C1=C(O)C=C(O)C=C1.NC(=O)C1=CC=C[N+]([C@@H]2O[C@H](COP(=O)([O-])OP(=O)([O-])OC[C@H]3O[C@@H](N4C=NC5=C4N=CN=C5N)[C@H](OP(=O)([O-])[O-])[C@@H]3O)[C@@H](O)[C@H]2O)=C1>>O=C1C(C2=CC=C(O)C=C2O)=COC2=C1C=CC([O-])=C2.NC(=O)C1=CN([C@@H]2O[C@H](COP(=O)([O-])OP(=O)([O-])OC[C@H]3O[C@@H](N4C=NC5=C4N=CN=C5N)[C@H](OP(=O)([O-])[O-])[C@@H]3O)[C@@H](O)[C@H]2O)C=CC1.[H+].[H+]
Status: approved, chemically balanced.

Literature: PMID:2306102

Enzyme classification: EC 1.3.1.51, 2'-hydroxydaidzein reductase
Gene Ontology function: GO:0047525 2'-hydroxydaidzein reductase activity
Cross-references: MetaCyc RXN-4502; KEGG R03962
Rhea entry RHEA:17145.
